Data on one enzyme class from the literature (BRENDA) (part 1 of 31)

Enzyme: EC 2.7.10.2: non-specific protein-tyrosine kinase.
Protein:
- eukaryota, Drosophila melanogaster, Mus musculus, Gallus gallus, Homo sapiens, Rous sarcoma virus, Sus scrofa, Citrus limon, Oncorhynchus mykiss, Saccharomyces cerevisiae, Rattus norvegicus, Abelson leukaemia virus, Danio rerio, Mammalia, Sulfurisphaera tokodaii, Monosiga brevicollis [MacKintosh 1994, Oates 1998, Ito 1994, Hunter 1995, Adams Joseph 2003, Adams 2001, Pazdernik 1999, Roskoski 2004, Bain 2003, Piccardoni 2004, Takashima 2003, Lin 2005a, Nore 2003, Chong 2005, Tardif 2003, Ortega 2005, Xu 2004, Lucet 2006, Lin 2005b, Burlando 2003, Ruschel 2004, Backlund 2005, Clark 2005, Hollosy 2004, Anastasiadou 2003]
- further papers [Senis 2003, Sangrar 2004, Mikkola 2003, Grossmann 2004, Kim 2003a, Lin 2003, Crosby 2003, Mahabeleshwar 2003a, Mahabeleshwar 2003b, Meyer 2004, Du 2004, Gevrey 2005, Puder 2005, Calvert-Evers 2003, Laurent 2004, Brdicka 2005, Meyn 2005, Zhu 2000, Merciris 2003, Lee 2003, Ayrapetov 2003, Ovrevik 2004, Camara-Artigas 2007, Kasprzycka 2006, Okutani 2006]
- further papers [Kemble 2006, Shi 2006, Wallace 2006, Tang 2007, Hu 2007, Matsui 2007, Angelucci 2007, Ortolano 2006, Nakayama 2006, Xu 2007, Zarbock 2007, Nguyen 2006, Tauchi 2006, Jing 2007, McGarrigle 2006, Liu 2006, Tanos 2006, Chong 2006, Lee 2006, Rider 2007, Doyle 2007, Dinh 2007, Ulanova 2007, Gururajan 2007, Beacham 2007]
- further papers [Pereira 2007, Szigligeti 2006, Sirvent 2007, Lemeer 2007, Hantschel 2007, Yu 2008, Li 2008, Jeulin 2008, Li 2009, Xiong 2008, Sirvent 2008, Bardelle 2008, Farmer 2008, Huang 2008, Sun 2008, Lee 2008b, Lee 2008c, Shimizu 2008, Williams 2009, Agrawal 2008, Anand 2008, Amanchy 2008, Jelacic 2008, MacPartlin 2008, Gianni 2008]
- further papers [Chaturvedi 2008, Parsa 2008, Lin 2008b, Sandilands 2008, Busque 2009, Coaxum 2009, de Heer 2008, Pesu 2008, Ghoreschi 2009, Lee 2009b, Walz 2008, Burger 2009, Li 2010a, Monroe 2009, Yamaoka 2009, Liang 2009, Barua 2009, Issigonis 2009, Wilks 2008, Vainchenker 2008, Kim 2010, Kim 2013, Deng 2012, Tong 2013, Kim 2011]
- further papers [Harper 2010, Kuka 2010, Ma 2012, Marit 2012, Ko 2010, Sueda 2013, Hari 2013, Baldwin 2014, Ge 2015, Toubiana 2015, Gelman 2014, Wu 2015, Reuven 2015, Montresor 2013, Tsarouhas 2014, Huang 2015, Francis 2015, Aleem 2015, Zhang 2014]
- 12-year old female; Homo sapiens [Lamant 2003]
- C57BL/6 mice; Mus musculus, Mus musculus C57BL/6 [Schmidt 2006]
- JAK1 and JAK2; Homo sapiens [Kim 2003b]

References:
[MacKintosh 1994] MacKintosh, C.; MacKintosh, R.W. Inhibitors of protein kinases and phosphatases (1994), Trends Biochem. Sci., 19, 444-448.
[Oates 1998] Oates, A.C.; Wollberg, P.; Achen, M.G.; Wilks, A.F. Sampling the genomic pool of protein tyrosine kinase genes using the polymerase chain reaction with genomic DNA (1998), Biochem. Biophys. Res. Commun., 249, 660-667.
[Ito 1994] Ito, M.; Matsui, T.; Taniguchi, T.; Chihara, K. Alternative splicing generates two distinct transcripts for the Drosophila melanogaster fibroblast growth factor receptor homolog (1994), Gene, 139, 215-218.
[Hunter 1995] Hunter, T. Protein kinases and phosphatases: the yin and yang of protein phosphorylation and signaling (1995), Cell, 80, 225-236.
[Adams Joseph 2003] Adams Joseph, A. Activation loop phosphorylation and catalysis in protein kinases: is there functional evidence for the autoinhibitor model? (2003), Biochemistry, 42, 601-607.
[Adams 2001] Adams, J.A. Kinetic and catalytic mechanisms of protein kinases (2001), Chem. Rev., 101, 2271-2290.
[Pazdernik 1999] Pazdernik, N.J.; Donner, D.B.; Goebl, M.G.; Harrington, M.A. Mouse receptor interacting protein 3 does not contain a caspase-recruiting or a death domain but induces apoptosis and activates NF-kappaB (1999), Mol. Cell. Biol., 19, 6500-6508.
[Roskoski 2004] Roskoski, R.Jr. Src protein-tyrosine kinase structure and regulation (2004), Biochem. Biophys. Res. Commun., 324, 1155-1164.
[Bain 2003] Bain, J.; McLauchlan, H.; Elliott, M.; Cohen, P. The specificities of protein kinase inhibitors: an update (2003), Biochem. J., 371, 199-204.
[Piccardoni 2004] Piccardoni, P.; Manarini, S.; Federico, L.; Bagoly, Z.; Pecce, R.; Martelli, N.; Piccoli, A.; Totani, L.; Cerletti, C.; Evangelista, V. SRC-dependent outside-in signalling is a key step in the process of autoregulation of beta2 integrins in polymorphonuclear cells (2004), Biochem. J., 380, 57-65.
[Takashima 2003] Takashima, Y.; Delfino, F.J.; Engen, J.R.; Superti-Furga, G.; Smithgall, T.E. Regulation of c-Fes tyrosine kinase activity by coiled-coil and SH2 domains: analysis with Saccharomyces cerevisiae (2003), Biochemistry, 42, 3567-3574.
[Lin 2005a] Lin, X.; Ayrapetov, M.K.; Lee, S.; Parang, K.; Sun, G. Probing the communication between the regulatory and catalytic domains of a protein tyrosine kinase, Csk (2005), Biochemistry, 44, 1561-1567.
[Nore 2003] Nore, B.F.; Mattsson, P.T.; Antonsson, P.; Backesjo, C.M.; Westlund, A.; Lennartsson, J.; Hansson, H.; Low, P.; Ronnstrand, L.; Smith, C.I. Identification of phosphorylation sites within the SH3 domains of Tec family tyrosine kinases (2003), Biochim. Biophys. Acta, 1645, 123-132.
[Chong 2005] Chong, Y.P.; Ia, K.K.; Mulhern, T.D.; Cheng, H.C. Endogenous and synthetic inhibitors of the Src-family protein tyrosine kinases (2005), Biochim. Biophys. Acta, 1754, 210-220.
[Tardif 2003] Tardif, S.; Dube, C.; Bailey, J.L. Porcine sperm capacitation and tyrosine kinase activity are dependent on bicarbonate and calcium but protein tyrosine phosphorylation is only associated with calcium (2003), Biol. Reprod., 68, 207-213.
[Ortega 2005] Ortega, X.; Velasquez, J.C.; Perez, L.M. IP3 production in the hypersensitive response of lemon seedlings against Alternaria alternata involves active protein tyrosine kinases but not a G-protein (2005), Biol. Res., 38, 89-99.
[Xu 2004] Xu, J.; Sun, L.; Ghosh, I.; Xu, M.Q. Western blot analysis of Src kinase assays using peptide substrates ligated to a carrier protein (2004), Biotechniques, 36; 976-978, 980-971.
[Lucet 2006] Lucet, I.S.; Fantino, E.; Styles, M.; Bamert, R.; Patel, O.; Broughton, S.E.; Walter, M.; Burns, C.J.; Treutlein, H.; Wilks, A.F.; Rossjohn, J. The structural basis of Janus kinase 2 inhibition by a potent and specific pan-Janus kinase inhibitor (2006), Blood, 107, 176-183.
[Lin 2005b] Lin, X.; Ayrapetov, M.K.; Sun, G. Characterization of the interactions between the active site of a protein tyrosine kinase and a divalent metal activator (2005), BMC Biochem., 6, 25.
[Burlando 2003] Burlando, B.; Magnelli, V.; Panfoli, I.; Berti, E.; Viarengo, A. Ligand-independent tyrosine kinase signalling in RTH 149 trout hepatoma cells: comparison among heavy metals and pro-oxidants (2003), Cell. Physiol. Biochem., 13, 147-154.
[Ruschel 2004] Ruschel, A.; Ullrich, A. Protein tyrosine kinase Syk modulates EGFR signalling in human mammary epithelial cells (2004), Cell. Signal., 16, 1249-1261.
[Backlund 2005] Backlund, M.; Ingelman-Sundberg, M. Regulation of aryl hydrocarbon receptor signal transduction by protein tyrosine kinases (2005), Cell. Signal., 17, 39-48.
[Clark 2005] Clark, D.D.; Peterson, B.R. Fluorescence-based cloning of a protein tyrosine kinase with a yeast tribrid system (2005), ChemBioChem, 6, 1442-1448.
[Hollosy 2004] Hollosy, F.; Keri, G. Plant-derived protein tyrosine kinase inhibitors as anticancer agents (2004), Curr. Med. Chem. Anticancer Agents, 4, 173-197.
[Anastasiadou 2003] Anastasiadou, E.; Schwaller, J. Role of constitutively activated protein tyrosine kinases in malignant myeloproliferative disorders: an update (2003), Curr. Opin. Hematol., 10, 40-48.
[Senis 2003] Senis, Y.A.; Craig, A.W.; Greer, P.A. Fps/Fes and Fer protein-tyrosine kinases play redundant roles in regulating hematopoiesis (2003), Exp. Hematol., 31, 673-681.
[Sangrar 2004] Sangrar, W.; Gao, Y.; Bates, B.; Zirngibl, R.; Greer, P.A. Activated Fps/Fes tyrosine kinase regulates erythroid differentiation and survival (2004), Exp. Hematol., 32, 935-945.
[Mikkola 2003] Mikkola, E.T.; Bergman, M. Conserved hydrophobicity in the SH2-kinase linker is required for catalytic activity of Csk and CHK (2003), FEBS Lett., 544, 11-14.
[Grossmann 2004] Grossmann, A.H.; Kolibaba, K.S.; Willis, S.G.; Corbin, A.S.; Langdon, W.S.; Deininger, M.W.; Druker, B.J. Catalytic domains of tyrosine kinases determine the phosphorylation sites within c-Cbl (2004), FEBS Lett., 577, 555-562.
[Lamant 2003] Lamant, L.; Gascoyne, R.D.; Duplantier, M.M.; Armstrong, F.; Raghab, A.; Chhanabhai, M.; Rajcan-Separovic, E.; Raghab, J.; Delsol, G.; Espinos, E. Non-muscle myosin heavy chain (MYH9): a new partner fused to ALK in anaplastic large cell lymphoma (2003), Genes Chromosomes Cancer, 37, 427-432.
[Kim 2003a] Kim, J.; Ogata, Y.; Feldman, R.A. Fes tyrosine kinase promotes survival and terminal granulocyte differentiation of factor-dependent myeloid progenitors (32D) and activates lineage-specific transcription factors (2003), J. Biol. Chem., 278, 14978-14984.
[Lin 2003] Lin, X.; Lee, S.; Sun, G. Functions of the activation loop in Csk protein-tyrosine kinase (2003), J. Biol. Chem., 278, 24072-24077.
[Crosby 2003] Crosby, D.; Poole, A.W. Physical and functional interaction between protein kinase C delta and Fyn tyrosine kinase in human platelets (2003), J. Biol. Chem., 278, 24533-24541.
[Mahabeleshwar 2003a] Mahabeleshwar, G.H.; Kundu, G.C. Tyrosine kinase p56lck regulates cell motility and nuclear factor kappaB-mediated secretion of urokinase type plasminogen activator through tyrosine phosphorylation of IkappaBalpha following hypoxia/reoxygenation (2003), J. Biol. Chem., 278, 52598-52612.
[Mahabeleshwar 2003b] Mahabeleshwar, G.H.; Kundu, G.C. Syk, a protein-tyrosine kinase, suppresses the cell motility and nuclear factor kappa B-mediated secretion of urokinase type plasminogen activator by inhibiting the phosphatidylinositol 3'-kinase activity in breast cancer cells (2003), J. Biol. Chem., 278, 6209-6221.
[Meyer 2004] Meyer, A.N.; Gastwirt, R.F.; Schlaepfer, D.D.; Donoghue, D.J. The cytoplasmic tyrosine kinase Pyk2 as a novel effector of fibroblast growth factor receptor 3 activation (2004), J. Biol. Chem., 279, 28450-28457.
[Du 2004] Du, X.L.; Gao, Z.; Lau, C.P.; Chiu, S.W.; Tse, H.F.; Baumgarten, C.M.; Li, G.R. Differential effects of tyrosine kinase inhibitors on volume-sensitive chloride current in human atrial myocytes: evidence for dual regulation by Src and EGFR kinases (2004), J. Gen. Physiol., 123, 427-439.
[Kim 2003b] Kim, H.Y.; Park, E.J.; Joe, E.H.; Jou, I. Curcumin suppresses Janus kinase-STAT inflammatory signaling through activation of Src homology 2 domain-containing tyrosine phosphatase 2 in brain microglia (2003), J. Immunol., 171, 6072-6079.
[Gevrey 2005] Gevrey, J.C.; Isaac, B.M.; Cox, D. Syk is required for monocyte/macrophage chemotaxis to CX3CL1 (Fractalkine) (2005), J. Immunol., 175, 3737-3745.
[Puder 2005] Puder, C.; Wagner, K.; Vettermann, R.; Hauptmann, R.; Potterat, O. Terphenylquinone inhibitors of the Src protein tyrosine kinase from Stilbella sp (2005), J. Nat. Prod., 68, 323-326.
[Calvert-Evers 2003] Calvert-Evers, J.L.; Hammond, K.D. Temporal variations in protein tyrosine kinase activity in leukaemic cells: response to all-trans retinoic acid (2003), Mol. Cell. Biochem., 245, 23-30.
[Laurent 2004] Laurent, C.E.; Delfino, F.J.; Cheng, H.Y.; Smithgall, T.E. The human c-Fes tyrosine kinase binds tubulin and microtubules through separate domains and promotes microtubule assembly (2004), Mol. Cell. Biol., 24, 9351-9358.
[Brdicka 2005] Brdicka, T.; Kadlecek, T.A.; Roose, J.P.; Pastuszak, A.W.; Weiss, A. Intramolecular regulatory switch in ZAP-70: analogy with receptor tyrosine kinases (2005), Mol. Cell. Biol., 25, 4924-4933.
[Meyn 2005] Meyn, M.A., 3rd; Schreiner, S.J.; Dumitrescu, T.P.; Nau, G.J.; Smithgall, T.E. Src family kinase activity is required for murine embryonic stem cell growth and differentiation (2005), Mol. Pharmacol., 68, 1320-1330.
[Zhu 2000] Zhu, H.; Klemic, J.F.; Chang, S.; Bertone, P.; Casamayor, A.; Klemic, K.G.; Smith, D.; Gerstein, M.; Reed, M.A.; Snyder, M. Analysis of yeast protein kinases using protein chips (2000), Nat. Genet., 26, 283-289.
[Merciris 2003] Merciris, P.; Claussen, W.J.; Joiner, C.H.; Giraud, F. Regulation of K-Cl cotransport by Syk and Src protein tyrosine kinases in deoxygenated sickle cells (2003), Pflugers Arch., 446, 232-238.
[Lee 2003] Lee, S.; Lin, X.; Nam, N.H.; Parang, K.; Sun, G. Determination of the substrate-docking site of protein tyrosine kinase C-terminal Src kinase (2003), Proc. Natl. Acad. Sci. USA, 100, 14707-14712.
[Ayrapetov 2003] Ayrapetov, M.K.; Lee, S.; Sun, G. Expression, purification, and biochemical characterization of Chk, a soluble protein tyrosine kinase (2003), Protein Expr. Purif., 29, 148-155.
[Ovrevik 2004] Ovrevik, J.; Lag, M.; Schwarze, P.; Refsnes, M. p38 and Src-ERK1/2 pathways regulate crystalline silica-induced chemokine release in pulmonary epithelial cells (2004), Toxicol. Sci., 81, 480-490.
[Camara-Artigas 2007] Camara-Artigas, A.; Palencia, A.; Martinez, J.C.; Luque, I.; Gavira, J.A.; Garcia-Ruiz, J.M. Crystallization by capillary counter-diffusion and structure determination of the N114A mutant of the SH3 domain of Abl tyrosine kinase complexed with a high-affinity peptide ligand (2007), Acta Crystallogr. Sect. D, 63, 646-652.
[Kasprzycka 2006] Kasprzycka, M.; Majewski, M.; Wang, Z.J.; Ptasznik, A.; Wysocka, M.; Zhang, Q.; Marzec, M.; Gimotty, P.; Crompton, M.R.; Wasik, M.A. Expression and oncogenic role of Brk (PTK6/Sik) protein tyrosine kinase in lymphocytes (2006), Am. J. Pathol., 168, 1631-1641.
[Okutani 2006] Okutani, D.; Lodyga, M.; Han, B.; Liu, M. Src protein tyrosine kinase family and acute inflammatory responses (2006), Am. J. Physiol. Lung Cell Mol. Physiol., 291, L129-L141.
[Kemble 2006] Kemble, D.J.; Wang, Y.H.; Sun, G. Bacterial expression and characterization of catalytic loop mutants of SRC protein tyrosine kinase (2006), Biochemistry, 45, 14749-14754.
[Shi 2006] Shi, Y.; Tohyama, Y.; Kadono, T.; He, J.; Shahjahan Miah, S.M.; Hazama, R.; Tanaka, C.; Tohyama, K.; Yamamura, H. Protein-tyrosine kinase Syk is required for pathogen engulfment in complement-mediated phagocytosis (2006), Blood, 107, 4554-4562.
[Wallace 2006] Wallace, T.A.; Sayeski, P.P. Jak2 tyrosine kinase: a mediator of both housekeeping and ligand-dependent gene expression? (2006), Cell Biochem. Biophys., 44, 213-222.
[Tang 2007] Tang, X.; Feng, Y.; Ye, K. Src-family tyrosine kinase fyn phosphorylates phosphatidylinositol 3-kinase enhancer-activating Akt, preventing its apoptotic cleavage and promoting cell survival (2007), Cell Death Differ., 14, 368-377.
[Hu 2007] Hu, X.; Dang, Y.; Tenney, K.; Crews, P.; Tsai, C.W.; Sixt, K.M.; Cole, P.A.; Liu, J.O. Regulation of c-Src nonreceptor tyrosine kinase activity by bengamide A through inhibition of methionine aminopeptidases (2007), Chem. Biol., 14, 764-774.
[Matsui 2007] Matsui, A.; Okigaki, M.; Amano, K.; Adachi, Y.; Jin, D.; Takai, S.; Yamashita, T.; Kawashima, S.; Kurihara, T.; Miyazaki, M.; Tateishi, K.; Matsunaga, S.; Katsume, A.; Honshou, S.; Takahashi, T.; Matoba, S.; Kusaba, T.; Tatsumi, T.; Matsubara, H. Central role of calcium-dependent tyrosine kinase PYK2 in endothelial nitric oxide synthase-mediated angiogenic response and vascular function (2007), Circulation, 116, 1041-1051.
[Angelucci 2007] Angelucci, A.; Bologna, M. Targeting vascular cell migration as a strategy for blocking angiogenesis: the central role of focal adhesion protein tyrosine kinase family (2007), Curr. Pharm. Des., 13, 2129-2145.
[Ortolano 2006] Ortolano, S.; Hwang, I.Y.; Han, S.B.; Kehrl, J.H. Roles for phosphoinositide 3-kinases, Brutons tyrosine kinase, and Jun kinases in B lymphocyte chemotaxis and homing (2006), Eur. J. Immunol., 36, 1285-1295.
[Nakayama 2006] Nakayama, Y.; Kawana, A.; Igarashi, A.; Yamaguchi, N. Involvement of the N-terminal unique domain of Chk tyrosine kinase in Chk-induced tyrosine phosphorylation in the nucleus (2006), Exp. Cell Res., 312, 2252-2263.
[Xu 2007] Xu, D.; Kishi, H.; Kawamichi, H.; Kajiya, K.; Takada, Y.; Kobayashi, S. Involvement of Fyn tyrosine kinase in actin stress fiber formation in fibroblasts (2007), FEBS Lett., 581, 5227-5233.
[Zarbock 2007] Zarbock, A.; Lowell, C.A.; Ley, K. Spleen tyrosine kinase Syk is necessary for E-selectin-induced alpha(L)beta(2) integrin-mediated rolling on intercellular adhesion molecule-1 (2007), Immunity, 26, 773-783.
[Nguyen 2006] Nguyen, J.; Gogusev, J.; Knapnougel, P.; Bauvois, B. Protein tyrosine kinase and p38 MAP kinase pathways are involved in stimulation of matrix metalloproteinase-9 by TNF-alpha in human monocytes (2006), Immunol. Lett., 106, 34-41.
[Tauchi 2006] Tauchi, T.; Ohyashiki, K. The second generation of BCR-ABL tyrosine kinase inhibitors (2006), Int. J. Hematol., 83, 294-300.
[Jing 2007] Jing, Y.; Wang, M.; Tang, W.; Qi, T.; Gu, C.; Hao, S.; Zeng, X. c-Abl tyrosine kinase activates p21 transcription via interaction with p53 (2007), J. Biochem., 141, 621-626.
[McGarrigle 2006] McGarrigle, D.; Shan, D.; Yang, S.; Huang, X.Y. Role of tyrosine kinase Csk in G protein-coupled receptor- and receptor tyrosine kinase-induced fibroblast cell migration (2006), J. Biol. Chem., 281, 10583-10588.
[Liu 2006] Liu, H.; Nakazawa, T.; Tezuka, T.; Yamamoto, T. Physical and functional interaction of Fyn tyrosine kinase with a brain-enriched Rho GTPase-activating protein TCGAP (2006), J. Biol. Chem., 281, 23611-23619.
[Tanos 2006] Tanos, B.; Pendergast, A.M. Abl tyrosine kinase regulates endocytosis of the epidermal growth factor receptor (2006), J. Biol. Chem., 281, 32714-32723.
[Chong 2006] Chong, Y.P.; Chan, A.S.; Chan, K.C.; Williamson, N.A.; Lerner, E.C.; Smithgall, T.E.; Bjorge, J.D.; Fujita, D.J.; Purcell, A.W.; Scholz, G.; Mulhern, T.D.; Cheng, H.C. C-terminal Src kinase-homologous kinase (CHK), a unique inhibitor inactivating multiple active conformations of Src family tyrosine kinases (2006), J. Biol. Chem., 281, 32988-32999.
[Lee 2006] Lee, S.; Ayrapetov, M.K.; Kemble, D.J.; Parang, K.; Sun, G. Docking-based substrate recognition by the catalytic domain of a protein tyrosine kinase, C-terminal Src kinase (Csk) (2006), J. Biol. Chem., 281, 8183-8189.
[Rider 2007] Rider, L.; Shatrova, A.; Feener, E.P.; Webb, L.; Diakonova, M. JAK2 tyrosine kinase phosphorylates PAK1 and regulates PAK1 activity and functions (2007), J. Biol. Chem., 282, 30985-30996.
[Doyle 2007] Doyle, S.L.; Jefferies, C.A.; Feighery, C.; Oneill, L.A. Signaling by Toll-like receptors -8 and -9 requires Brutons tyrosine kinase (2007), J. Biol. Chem., 282, 36953-36960.
[Dinh 2007] Dinh, M.; Grunberger, D.; Ho, H.; Tsing, S.Y.; Shaw, D.; Lee, S.; Barnett, J.; Hill, R.J.; Swinney, D.C.; Bradshaw, J.M. Activation mechanism and steady state kinetics of Brutons tyrosine kinase (2007), J. Biol. Chem., 282, 8768-8776.
[Ulanova 2007] Ulanova, M.; Asfaha, S.; Stenton, G.; Lint, A.; Gilbertson, D.; Schreiber, A.; Befus, D. Involvement of Syk protein tyrosine kinase in LPS-induced responses in macrophages (2007), J. Endotoxin Res., 13, 117-125.
[Schmidt 2006] Schmidt, N.W.; Thieu, V.T.; Mann, B.A.; Ahyi, A.N.; Kaplan, M.H. Brutons tyrosine kinase is required for TLR-induced IL-10 production (2006), J. Immunol., 177, 7203-7210.
[Gururajan 2007] Gururajan, M.; Dasu, T.; Shahidain, S.; Jennings, C.D.; Robertson, D.A.; Rangnekar, V.M.; Bondada, S. Spleen tyrosine kinase (Syk), a novel target of curcumin, is required for B lymphoma growth (2007), J. Immunol., 178, 111-121.
[Beacham 2007] Beacham, D.; Ahn, M.; Catterall, W.A.; Scheuer, T. Sites and molecular mechanisms of modulation of Na(V)1.2 channels by Fyn tyrosine kinase (2007), J. Neurosci., 27, 11543-11551.
[Pereira 2007] Pereira, D.B.; Chao, M.V. The tyrosine kinase Fyn determines the localization of TrkB receptors in lipid rafts (2007), J. Neurosci., 27, 4859-4869.
[Szigligeti 2006] Szigligeti, P.; Neumeier, L.; Duke, E.; Chougnet, C.; Takimoto, K.; Lee, S.M.; Filipovich, A.H.; Conforti, L. Signalling during hypoxia in human T lymphocytes - critical role of the src protein tyrosine kinase p56Lck in the O2 sensitivity of Kv1.3 channels (2006), J. Physiol., 573, 357-370.
[Sirvent 2007] Sirvent, A.; Boureux, A.; Simon, V.; Leroy, C.; Roche, S. The tyrosine kinase Abl is required for Src-transforming activity in mouse fibroblasts and human breast cancer cells (2007), Oncogene, 26, 7313-7323.
[Lemeer 2007] Lemeer, S.; Jopling, C.; Naji, F.; Ruijtenbeek, R.; Slijper, M.; Heck, A.J.; den Hertog, J. Protein-tyrosine kinase activity profiling in knock down zebrafish embryos (2007), PLoS ONE, 7, 581.
[Hantschel 2007] Hantschel, O.; Rix, U.; Schmidt, U.; Buerckstuemmer, T.; Kneidinger, M.; Schuetze, G.; Colinge, J.; Bennett, K.L.; Ellmeier, W.; Valent, P.; Superti-Furga, G. The Btk tyrosine kinase is a major target of the Bcr-Abl inhibitor dasatinib (2007), Proc. Natl. Acad. Sci. USA, 104, 13283-13288.
[Yu 2008] Yu, J.H.; Wang, H.J.; Li, X.R.; Tashiro, S.; Onodera, S.; Ikejima, T. Protein tyrosine kinase, JNK, and ERK involvement in pseudolaric acid B-induced apoptosis of human breast cancer MCF-7 cells (2008), Acta Pharmacol. Sin., 29, 1069-1076.
[Li 2008] Li, C.H.; Zhang, Q.; Teng, B.; Mustafa, S.J.; Huang, J.Y.; Yu, H.G. Src tyrosine kinase alters gating of hyperpolarization-activated HCN4 pacemaker channel through Tyr531 (2008), Am. J. Physiol. Cell Physiol., 294, C355-C362.
[Jeulin 2008] Jeulin, C.; Seltzer, V.; Bailbe, D.; Andreau, K.; Marano, F. EGF mediates calcium-activated chloride channel activation in the human bronchial epithelial cell line 16HBE14o-: involvement of tyrosine kinase p60c-src (2008), Am. J. Physiol. Lung Cell Mol. Physiol., 295, L489-L496.
[Li 2009] Li, M.; Luraghi, P.; Amour, A.; Qian, X.D.; Carter, P.S.; Clark, C.J.; Deakin, A.; Denyer, J.; Hobbs, C.I.; Surby, M.; Patel, V.K.; Schaefer, E.M. Kinetic assay for characterization of spleen tyrosine kinase activity and inhibition with recombinant kinase and crude cell lysates (2009), Anal. Biochem., 384, 56-67.
[Xiong 2008] Xiong, X.; Cui, P.; Hossain, S.; Xu, R.; Warner, B.; Guo, X.; An, X.; Debnath, A.K.; Cowburn, D.; Kotula, L. Allosteric inhibition of the nonMyristoylated c-Abl tyrosine kinase by phosphopeptides derived from Abi1/Hssh3bp1 (2008), Biochim. Biophys. Acta, 1783, 737-747.
[Sirvent 2008] Sirvent, A.; Benistant, C.; Roche, S. Cytoplasmic signalling by the c-Abl tyrosine kinase in normal and cancer cells (2008), Biol. Cell., 100, 617-631.
[Bardelle 2008] Bardelle, C.; Cross, D.; Davenport, S.; Kettle, J.G.; Ko, E.J.; Leach, A.G.; Mortlock, A.; Read, J.; Roberts, N.J.; Robins, P.; Williams, E.J. Inhibitors of the tyrosine kinase EphB4. Part 1: Structure-based design and optimization of a series of 2,4-bis-anilinopyrimidines (2008), Bioorg. Med. Chem. Lett., 18, 2776-2780.
[Farmer 2008] Farmer, L.J.; Bemis, G.; Britt, S.D.; Cochran, J.; Connors, M.; Harrington, E.M.; Hoock, T.; Markland, W.; Nanthakumar, S.; Taslimi, P.; Haar, E.T.; Wang, J.; Zhaveri, D.; Salituro, F.G. Discovery and SAR of novel 4-thiazolyl-2-phenylaminopyrimidines as potent inhibitors of spleen tyrosine kinase (SYK) (2008), Bioorg. Med. Chem. Lett., 18, 6231-6235.
[Huang 2008] Huang, Y.; Comiskey, E.O.; Dupree, R.S.; Li, S.; Koleske, A.J.; Burkhardt, J.K. The c-Abl tyrosine kinase regulates actin remodeling at the immune synapse (2008), Blood, 112, 111-119.
[Sun 2008] Sun, C.K.; Man, K.; Ng, K.T.; Ho, J.W.; Lim, Z.X.; Cheng, Q.; Lo, C.M.; Poon, R.T.; Fan, S.T. Proline-rich tyrosine kinase 2 (Pyk2) promotes proliferation and invasiveness of hepatocellular carcinoma cells through c-Src/ERK activation (2008), Carcinogenesis, 29, 2096-2105.
[Lee 2008b] Lee, K.G.; Xu, S.; Wong, E.T.; Tergaonkar, V.; Lam, K.P. Brutons tyrosine kinase separately regulates NFkappaB p65RelA activation and cytokine interleukin (IL)-10/IL-12 production in TLR9-stimulated B Cells (2008), J. Biol. Chem., 283, 11189-11198.
[Lee 2008c] Lee, S.H.; Kim, T.; Jeong, D.; Kim, N.; Choi, Y. The tec family tyrosine kinase Btk Regulates RANKL-induced osteoclast maturation (2008), J. Biol. Chem., 283, 11526-11534.
[Shimizu 2008] Shimizu, A.; Mammoto, A.; Italiano, J.E.; Pravda, E.; Dudley, A.C.; Ingber, D.E.; Klagsbrun, M. ABL2/ARG tyrosine kinase mediates SEMA3F-induced RhoA inactivation and cytoskeleton collapse in human glioma cells (2008), J. Biol. Chem., 283, 27230-27238.
[Williams 2009] Williams, N.K.; Lucet, I.S.; Klinken, S.P.; Ingley, E.; Rossjohn, J. Crystal structures of the Lyn protein tyrosine kinase domain in its apo- and inhibitor-bound state (2009), J. Biol. Chem., 284, 284-291.
[Agrawal 2008] Agrawal, R.; Carpino, N.; Tsygankov, A. TULA proteins regulate activity of the protein tyrosine kinase Syk (2008), J. Cell. Biochem., 104, 953-964.
[Anand 2008] Anand, A.R.; Cucchiarini, M.; Terwilliger, E.F.; Ganju, R.K. The tyrosine kinase Pyk2 mediates lipopolysaccharide-induced IL-8 expression in human endothelial cells (2008), J. Immunol., 180, 5636-5644.
[Amanchy 2008] Amanchy, R.; Zhong, J.; Molina, H.; Chaerkady, R.; Iwahori, A.; Kalume, D.E.; Gr?nborg, M.; Joore, J.; Cope, L.; Pandey, A. Identification of c-Src tyrosine kinase substrates using mass spectrometry and peptide microarrays (2008), J. Proteome Res., 7, 3900-3910.
[Jelacic 2008] Jelacic, T.M.; Thompson, D.; Hanson, C.; Cmarik, J.L.; Nishigaki, K.; Ruscetti, S. The tyrosine kinase sf-Stk and its downstream signals are required for maintenance of friend spleen focus-forming virus-induced fibroblast transformation (2008), J. Virol., 82, 419-427.
[MacPartlin 2008] MacPartlin, M.; Smith, A.M.; Druker, B.J.; Honigberg, L.A.; Deininger, M.W. Brutons tyrosine kinase is not essential for Bcr-Abl-mediated transformation of lymphoid or myeloid cells (2008), Leukemia, 22, 1354-1360.
[Gianni 2008] Gianni, D.; Bohl, B.; Courtneidge, S.A.; Bokoch, G.M. The involvement of the tyrosine kinase c-Src in the regulation of reactive oxygen species generation mediated by NADPH oxidase-1 (2008), Mol. Biol. Cell, 19, 2984-2994.
[Chaturvedi 2008] Chaturvedi, G.; Arai, K.; Terranova, P.F.; Roby, K.F. The Src tyrosine kinase pathway regulates thecal CYP17 expression and androstenedione secretion (2008), Mol. Cell. Biochem., 318, 191-200.
[Parsa 2008] Parsa, K.V.; Butchar, J.P.; Rajaram, M.V.; Cremer, T.J.; Tridandapani, S. The tyrosine kinase Syk promotes phagocytosis of Francisella through the activation of Erk (2008), Mol. Immunol., 45, 3012-3021.
[Lin 2008b] Lin, J.; Arlinghaus, R. Activated c-Abl tyrosine kinase in malignant solid tumors (2008), Oncogene, 27, 4385-4391.
[Sandilands 2008] Sandilands, E.; Frame, M.C. Endosomal trafficking of Src tyrosine kinase (2008), Trends Cell Biol., 18, 322-329.
[Busque 2009] Busque, S.; Leventhal, J.; Brennan, D.C.; Steinberg, S.; Klintmalm, G.; Shah, T.; Mulgaonkar, S.; Bromberg, J.S.; Vincenti, F.; Hariharan, S.; Slakey, D.; Peddi, V.R.; Fisher, R.A.; Lawendy, N.; Wang, C.; Chan, G. Calcineurin-inhibitor-free immunosuppression based on the JAK inhibitor CP-690,550: a pilot study in de novo kidney allograft recipients (2009), Am. J. Transplant., 9, 1936-1945.
[Coaxum 2009] Coaxum, S.D.; Garnovskaya, M.N.; Gooz, M.; Baldys, A.; Raymond, J.R. Epidermal growth factor activates Na(+/)H(+) exchanger in podocytes through a mechanism that involves Janus kinase and calmodulin (2009), Biochim. Biophys. Acta, 1793, 1174-1181.
[de Heer 2008] de Heer, P.; Koudijs, M.M.; van de Velde, C.J.; Aalbers, R.I.; Tollenaar, R.A.; Putter, H.; Morreau, J.; van de Water, B.; Kuppen, P.J. Combined expression of the non-receptor protein tyrosine kinases FAK and Src in primary colorectal cancer is associated with tumor recurrence and metastasis formation (2008), Eur. J. Surg. Oncol., 34, 1253-1261.
[Pesu 2008] Pesu, M.; Laurence, A.; Kishore, N.; Zwillich, S.H.; Chan, G.; O‘Shea, J.J. Therapeutic targeting of Janus kinases (2008), Immunol. Rev., 223, 132-142.
[Ghoreschi 2009] Ghoreschi, K.; Laurence, A.; OShea, J.J. Janus kinases in immune cell signaling (2009), Immunol. Rev., 228, 273-287.
[Lee 2009b] Lee, W.H.; Liu, F.H.; Lin, J.Y.; Huang, S.Y.; Lin, H.; Liao, W.J.; Huang, H.M. JAK pathway induction of c-Myc critical to IL-5 stimulation of cell proliferation and inhibition of apoptosis (2009), J. Cell. Biochem., 106, 929-936.
[Walz 2008] Walz, C.; Cross, N.C.; Van Etten, R.A.; Reiter, A. Comparison of mutated ABL1 and JAK2 as oncogenes and drug targets in myeloproliferative disorders (2008), Leukemia, 22, 1320-1334.
[Burger 2009] Burger, R.; Le Gouill, S.; Tai, Y.T.; Shringarpure, R.; Tassone, P.; Neri, P.; Podar, K.; Catley, L.; Hideshima, T.; Chauhan, D.; Caulder, E.; Neilan, C.L.; Vaddi, K.; Li, J.; Gramatzki, M.; Fridman, J.S.; Anderson, K.C. Janus kinase inhibitor INCB20 has antiproliferative and apoptotic effects on human myeloma cells in vitro and in vivo (2009), Mol. Cancer Ther., 8, 26-35.
[Li 2010a] Li, J.; Favata, M.; Kelley, J.A.; Caulder, E.; Thomas, B.; Wen, X.; Sparks, R.B.; Arvanitis, A.; Rogers, J.D.; Combs, A.P.; Vaddi, K.; Solomon, K.A.; Scherle, P.A.; Newton, R.; Fridman, J.S. INCB16562, a JAK1/2 selective inhibitor, is efficacious against multiple myeloma cells and reverses the protective effects of cytokine and stromal cell support (2010), Neoplasia, 12, 28-38.
[Monroe 2009] Monroe, R.K.; Halvorsen, S.W. Environmental toxicants inhibit neuronal Jak tyrosine kinase by mitochondrial disruption (2009), Neurotoxicology, 30, 589-598.
[Yamaoka 2009] Yamaoka, K.; Tanaka, Y. Jak inhibitor: possibility and mechanism as a new disease modifying anti-rheumatic drug (2009), Nihon Rinsho Meneki Gakkai Kaishi, 32, 85-91.
[Liang 2009] Liang, Y.; Jin, Y.; Li, Y. Expression of JAKs/STATs pathway molecules in rat model of rapid focal segmental glomerulosclerosis (2009), Pediatr. Nephrol., 24, 1661-1671.
[Barua 2009] Barua, D.; Faeder, J.R.; Haugh, J.M. A bipolar clamp mechanism for activation of Jak-family protein tyrosine kinases (2009), PLoS Comput. Biol., 5, e1000364.
[Issigonis 2009] Issigonis, M.; Tulina, N.; de Cuevas, M.; Brawley, C.; Sandler, L.; Matunis, E. JAK-STAT signal inhibition regulates competition in the Drosophila testis stem cell niche (2009), Science, 326, 153-156.
[Wilks 2008] Wilks, A.F. The JAK kinases: not just another kinase drug discovery target (2008), Semin. Cell Dev. Biol., 19, 319-328.
[Vainchenker 2008] Vainchenker, W.; Dusa, A.; Constantinescu, S.N. JAKs in pathology: role of Janus kinases in hematopoietic malignancies and immunodeficiencies (2008), Semin. Cell Dev. Biol., 19, 385-393.
[Kim 2010] Kim, R.K.; Yoon, C.H.; Hyun, K.H.; Lee, H.; An, S.; Park, M.J.; Kim, M.J.; Lee, S.J. Role of lymphocyte-specific protein tyrosine kinase (LCK) in the expansion of glioma-initiating cells by fractionated radiation (2010), Biochem. Biophys. Res. Commun., 402, 631-636.
[Kim 2013] Kim, E.J.; Monje, F.J.; Li, L.; Hoeger, H.; Pollak, D.D.; Lubec, G. Alzheimer's disease risk factor lymphocyte-specific protein tyrosine kinase regulates long-term synaptic strengthening, spatial learning and memory (2013), Cell. Mol. Life Sci., 70, 743-759.
[Deng 2012] Deng, Y.; Couch, B.; Koleske, A.; Turk, B. A Peptide photoaffinity probe specific for the active conformation of the Abl tyrosine kinase (2012), ChemBioChem, 13, 2510-2512.
[Tong 2013] Tong, H.; Zhao, B.; Shi, H.; Ba, X.; Wang, X.; Jiang, Y.; Zeng, X. c-Abl tyrosine kinase plays a critical role in beta2 integrin-dependent neutrophil migration by regulating Vav1 activity (2013), J. Leukoc. Biol., 93, 611-622.
[Kim 2011] Kim, N.H.; Park, K.S.; Cha, S.K.; Yoon, J.H.; Yeh, B.I.; Han, K.H.; Kong, I.D. Src family kinase potentiates the activity of nicotinic acetylcholine receptor in rat autonomic ganglion innervating urinary bladder (2011), Neurosci. Lett., 494, 190-195.
[Harper 2010] Harper, M.T.; Sage, S.O. Src family tyrosine kinases activate thrombin-induced non-capacitative cation entry in human platelets (2010), Platelets, 21, 445-450.
[Kuka 2010] Kuka, M.; Baronio, R.; Valentini, S.; Monaci, E.; Muzzi, A.; Aprea, S.; De Gregorio, E.; DOro, U. Src kinases are required for a balanced production of IL-12/IL-23 in human dendritic cells activated by Toll-like receptor agonists (2010), PLoS ONE, 5, e11491.
[Ma 2012] Ma, Y.C.; Shi, C.; Zhang, Y.N.; Wang, L.G.; Liu, H.; Jia, H.T.; Zhang, Y.X.; Sarkar, F.H.; Wang, Z.S. The tyrosine kinase c-Src directly mediates growth factor-induced Notch-1 and Furin interaction and Notch-1 activation in pancreatic cancer cells (2012), PLoS ONE, 7, e33414.
[Marit 2012] Marit, M.R.; Chohan, M.; Matthew, N.; Huang, K.; Kuntz, D.A.; Rose, D.R.; Barber, D.L. Random mutagenesis reveals residues of JAK2 critical in evading inhibition by a tyrosine kinase inhibitor (2012), PLoS ONE, 7, e43437.
[Ko 2010] Ko, H.S.; Lee, Y.; Shin, J.H.; Karuppagounder, S.S.; Gadad, B.S.; Koleske, A.J.; Pletnikova, O.; Troncoso, J.C.; Dawson, V.L.; Dawson, T.M. Phosphorylation by the c-Abl protein tyrosine kinase inhibits parkin's ubiquitination and protective function (2010), Proc. Natl. Acad. Sci. USA, 107, 16691-16696.
[Sueda 2013] Sueda, S.; Shinboku, Y.; Kusaba, T. An SH2 domain-based tyrosine kinase assay using biotin ligase modified with a terbium(III) complex (2013), Anal. Sci., 29, 491-497.
[Hari 2013] Hari, S.B.; Perera, B.G.; Ranjitkar, P.; Seeliger, M.A.; Maly, D.J. Conformation-selective inhibitors reveal differences in the activation and phosphate-binding loops of the tyrosine kinases Abl and Src (2013), ACS Chem. Biol., 8, 2734-2743.
[Baldwin 2014] Baldwin, G.S.; Lio, D.S.; Ferrand, A.; Catimel, B.; Shehan, B.P.; Norton, R.S.; Cheng, H.C. Activation of Src family tyrosine kinases by ferric ions (2014), Biochim. Biophys. Acta, 1844, 487-496.
[Ge 2015] Ge, H.; Zhao, M.; Lee, S.; Xu, Z. Mitochondrial Src tyrosine kinase plays a role in the cardioprotective effect of ischemic preconditioning by modulating complex I activity and mitochondrial ROS generation (2015), Free Radic. Res., 49, 1210-1217.
[Toubiana 2015] Toubiana, J.; Rossi, A.L.; Belaidouni, N.; Grimaldi, D.; Pene, F.; Chafey, P.; Comba, B.; Camoin, L.; Bismuth, G.; Claessens, Y.E.; Mira, J.P.; Chiche, J.D. Src-family-tyrosine kinase Lyn is critical for TLR2-mediated NF-kappaB activation through the PI 3-kinase signaling pathway (2015), Innate Immun., 21, 685-697.
[Gelman 2014] Gelman, I.H. Androgen receptor activation in castration-recurrent prostate cancer: the role of Src-family and Ack1 tyrosine kinases (2014), Int. J. Biol. Sci., 10, 620-626.
[Wu 2015] Wu, Y.; Span, L.M.; Nygren, P.; Zhu, H.; Moore, D.T.; Cheng, H.; Roder, H.; DeGrado, W.F.; Bennett, J.S. The tyrosine kinase c-Src specifically binds to the active integrin alphaIIbbeta3 to initiate outside-in signaling in platelets (2015), J. Biol. Chem., 290, 15825-15834.
[Reuven 2015] Reuven, N.; Adler, J.; Porat, Z.; Polonio-Vallon, T.; Hofmann, T.G.; Shaul, Y. The tyrosine kinase c-Abl promotes homeodomain-interacting protein kinase 2 (HIPK2) accumulation and activation in response to DNA damage (2015), J. Biol. Chem., 290, 16478-16488.
[Montresor 2013] Montresor, A.; Bolomini-Vittori, M.; Toffali, L.; Rossi, B.; Constantin, G.; Laudanna, C. JAK tyrosine kinases promote hierarchical activation of Rho and Rap modules of integrin activation (2013), J. Cell Biol., 203, 1003-1019.
[Tsarouhas 2014] Tsarouhas, V.; Yao, L.; Samakovlis, C. Src kinases and ERK activate distinct responses to Stitcher receptor tyrosine kinase signaling during wound healing in Drosophila (2014), J. Cell Sci., 127, 1829-1839.
[Huang 2015] Huang, Y.; Yoon, M.; Otieno, S.; Lelli, M.; Kriwacki, R. The activity and stability of the intrinsically disordered Cip/Kip protein family are regulated by non-receptor tyrosine kinases (2015), J. Mol. Biol., 427, 371-386.
[Francis 2015] Francis, K.R.; Wei, L.; Yu, S.P. Src tyrosine kinases regulate neuronal differentiation of mouse embryonic stem cells via modulation of voltage-gated sodium channel activity (2015), Neurochem. Res., 40, 674-687.
[Aleem 2015] Aleem, S.U.; Craddock, B.P.; Miller, W.T. Constitutive activity in an ancestral form of Abl tyrosine kinase (2015), PLoS ONE, 10, e0131062.
[Zhang 2014] Zhang, X.; Simerly, C.; Hartnett, C.; Schatten, G.; Smithgall, T.E. Src-family tyrosine kinase activities are essential for differentiation of human embryonic stem cells (2014), Stem Cell Res., 13, 379-389.